Pathway figure: A stress-related working model for heterotetrameric (A2•p11)2 complex formation and translocation to the cell surface
Paper: The Endothelial Cell Annexin A2 System and Vascular Fibrinolysis. MaryAnn Dassah, et al. Gen Physiol Biophys. ;28(SPEC):F20-F28. PMC3014645, F1

Caption: A stress-related working model for heterotetrameric (A2•p11)2 complex formation and translocation to the cell surface. (A2•p11)2 cell surface translocation and activation is independent of the endoplasmic reticulum (ER)-Golgi pathway (outlined in grey). Unpartnered p11 monomers (yellow) within the cell are polyubiquitinated and degraded by the proteasome (grey). Annexin A2 (A2) monomers (green) are bound to p11 subunits. Under stress, intracellular calcium levels increase in response to various stimuli (blue), and this increases the affinity of the (A2•p11)2 complex for binding to anionic phospholipid (shown in dark pink) at the inner membrane surface. There, pp60-c-src kinase (purple) becomes activated following dephosphorylation of Tyr527 within its kinase domain, while Tyr416 within its SH2 domain remains phosphorylated. Once the (A2•p11)2 complex is phosphorylated (red circles) by pp60-c-src, it becomes more tightly associated with inner leaflet phosphatidyl serine (Ptd-L-Ser). The newly phospho-(A2•p11)2 complex may undergo a conformational change, making it more susceptible to translocation to the outer membrane surface. On the outer membrane surface, phospho-(A2•p11)2 associates with plasminogen (PLG) and tissue plasminogen activator (tPA), giving rise to active plasmin (PN).
